Pathway: L-leucine degradation
Organism: Geobacillus stearothermophilus (Bacillus stearothermophilus)

Class: Amino-acid degradation

Sub-pathway: 4-methyl-2-oxopentanoate from L-leucine (dehydrogenase route)
Step 1 of 1: Leucine dehydrogenase, gene ldh, UniProt P13154, EC 1.4.1.9
  L-leucine + NAD(+) + H2O = 4-methyl-2-oxopentanoate + NH4(+) + NADH + H(+) [RHEA:12220] PMID:3069133
